Paper: PMC5444390
Pathway figure: Continued synthesis of novobiocin-based urea analogs
